Pathway figure: Novel Target Opportunities in Non-Metastatic Castrate Resistant Prostate Cancer
Paper: Novel Target Opportunities in Non-Metastatic Castrate Resistant Prostate Cancer. Stephanie Gleicher, et al. Cancers (Basel). 2021 May;13(10):2426. PMC8157020, F2
Text mining of the figure suggests these Homo sapiens genes: IL6, JAK2, AR, STAT3, FZD2, WNT5A, FYN, ABI1

Caption: STAT3 as potential target pathway in nmCRPC. Major types and mechanisms of current STAT3 inhibitors: siRNA/ASO, polypeptides, DNA decoys, small molecule and/or PROTAC inhibitors. The goal of inhibitors is to decrease levels of STAT3 mRNA or protein (siRNA/ASO or PROTAC), to inhibit STAT3 nuclear translocation (DNA decoys), or the transcriptional activity by interfering with DNA binding (peptides or small molecule inhibitors). Major pathways regulating STAT3 signaling in prostate epithelial cells are depicted.
